Pathway: L-methionine biosynthesis via salvage pathway
Organism: Debaryomyces hansenii (strain ATCC 36239 / CBS 767 / BCRC 21394 / JCM 1990 / NBRC 0083 / IGC 2968) (Yeast) (Torulaspora hansenii)

Class: Amino-acid biosynthesis

Sub-pathway: L-methionine from S-methyl-5-thio-alpha-D-ribose 1-phosphate
Step 1 of 6: Methylthioribose-1-phosphate isomerase, gene MRI1 (DEHA2A01276g), UniProt Q6BZH5, EC 5.3.1.23
  5-(methylsulfanyl)-alpha-D-ribose 1-phosphate = 5-(methylsulfanyl)-D-ribulose 1-phosphate [RHEA:19989]
  Location: Cytoplasm. Nucleus
  Evidence for the pathway: by sequence model
Step 2 of 6: Methylthioribulose-1-phosphate dehydratase, gene MDE1 (DEHA2G06864g), UniProt Q6BIX5, EC 4.2.1.109
  5-(methylsulfanyl)-D-ribulose 1-phosphate = 5-methylsulfanyl-2,3-dioxopentyl phosphate + H2O [RHEA:15549]
  Cofactors: Zn(2+)
  Location: Cytoplasm
  Evidence for the pathway: by sequence model
Step 3 of 6: Enolase-phosphatase E1, gene UTR4 (DEHA2B04158g), UniProt Q6BXC7, EC 3.1.3.77
  5-methylsulfanyl-2,3-dioxopentyl phosphate + H2O = 1,2-dihydroxy-5-(methylsulfanyl)pent-1-en-3-one + phosphate [RHEA:21700]
  Cofactors: Mg(2+)
  Location: Cytoplasm. Nucleus
  Function: Bifunctional enzyme that catalyzes the enolization of 2,3-diketo-5-methylthiopentyl-1-phosphate (DK-MTP-1-P) into the intermediate 2-hydroxy-3-keto-5-methylthiopentenyl-1-phosphate (HK-MTPenyl-1-P), which is then dephosphorylated to form the acireductone 1,2-dihydroxy-3-keto-5-methylthiopentene (DHK-MTPene).
  Evidence for the pathway: by sequence model
Step 4 of 6: Enolase-phosphatase E1, gene UTR4 (DEHA2B04158g), UniProt Q6BXC7, EC 3.1.3.77
  5-methylsulfanyl-2,3-dioxopentyl phosphate + H2O = 1,2-dihydroxy-5-(methylsulfanyl)pent-1-en-3-one + phosphate [RHEA:21700]
  Cofactors: Mg(2+)
  Location: Cytoplasm. Nucleus
  Evidence for the pathway: by sequence model
